Category: Plasminogen
Organism: Homo sapiens
Source: UniProt family, subfamily

Members (5):
1. HGF, LPA, MST1, MST1L, PLG